Zhilong Huoxue Tongyu capsule inhibits hyperlipidemia and AS through NFKB/NLRP3 signaling pathway
Zhilong Huoxue Tongyu capsule inhibits rabbit model of hyperlipidemia and atherosclerosis through NF-κB/NLRP3 signaling pathway. Mengnan Liu, et al. Heliyon. 2023 Nov;9(11):e20026. PMC10643091, F6

Zhilong Huoxue Tongyu capsule inhibits hyperlipidemia and AS through NF-κB/NLRP3 signaling pathway. The graphic was created with BioRender.com.

Candidate Homo sapiens genes, from OCR of the figure and alias matching: IL1A, IL1B, IL18, TLR1, TLR2, TLR3, TLR4, TLR5, TLR6, TLR7, TLR8, TLR9, TLR10, NLRP3, STS, PYCARD, RELA, SYT1, GORASP1, WNK1, REL, CD40, ARHGEF7, ASCC1, H3P40, NFKB1
